MNXR142833: Acyl CoAergosterol acyltransferase (yeast specific)

Reaction: 2 hexacosanoyl-CoA + 3 tetradecanoyl-CoA + 6 octadecanoyl-CoA + 4 hexadecanoyl-CoA + 54 (9Z)-octadecenoyl-CoA + 131 (9Z)-hexadecenoyl-CoA + 2 ergosterol = 2 Ergosterol ester (yeast specific) + 200 CoA
Not balanced or not checked.

The same reaction in each source database:
- BiGG ERGSTAT_SC (Acyl CoAergosterol acyltransferase (yeast specific)): Coenzyme A + 0.01 Ergosterol ester  yeast specific C1695H2993O101 = 0.655 Hexadecenoyl-CoA (n-C16:1CoA) + 0.27 Octadecenoyl-CoA (n-C18:1CoA) + 0.02 Palmitoyl-CoA (n-C16:0CoA) + 0.03 Stearoyl-CoA (n-C18:0CoA) + 0.015 Tetradecanoyl-CoA (n-C14:0CoA) + 0.01 Ergosterol C28H44O + 0.01 Hexacosanoyl CoA  n C260CoA  C47H82N7O17P3S
